Pathway figure: Role of Spermidine-TCPTP in the complex dynamics of pro- and anti-autophagic factors
Paper: Soft TCPTP Agonism—Novel Target to Rescue Airway Epithelial Integrity by Exogenous Spermidine. Carlo A. Ghisalberti, et al. Front Pharmacol. 2016;7:147. PMC4892113, Figure 4
Automatic matches of the figure's words to Homo sapiens gene names (unchecked): AIR, EGFR, ATM, EP300, TSC2, ULK1

Caption: Role of Spermidine-TCPTP in the complex dynamics of pro- and anti-autophagic factors. Autophagy requires the coordinated activation of multiple factors. Several Atg proteins are recruited within the ULK1 complex during vesicle nucleation and within the ubiquitin-like conjugation systems Atg12-UBL and LC3-UBL during phagophore elongation, and completion. The main autophagy repressor, mTORC1, exerts its inhibitory action by phosphorylating ULK1. mTOR interacts with the proline-rich Akt, newly synthesized in the PI3K/PI3P/Akt pathway, downstream of EGFR, and TGF-βR signaling, which in turns responds (inter-alia) to cytokines such as IFN-γ, TNF-α, IL-6, and IL-1β/TGF-β. A mTORC1 antagonist and autophagy promoter is AMPK. Upon activation from non-immune stress factors including starvation, hypoxia, ROS (e.g., , H2O2, OH.), and RNS (e.g., peroxynitrite) via ATM/LKB1, AMPK prompts autophagy. AMPK is directly involved in the formation of ULK1 complex and cooperates with Becl 1-VPS34 complexes, pro-autophagy adapters involved in nucleation of autophagosome membrane. While ROS simulate EGFR activation, other environmental stressors (e.g., MP2.5) have an opposite effect, by inhibiting PI3K/PI3P/Akt. Agonistic activity of spermidine on TCPTP would down-regulate both EGFR and TGF-βR and their downstream effectors. Yet, the prevalent, established mode of action of spermidine in autophagy entails the inhibition of EP300, leading to reduced histone acetylation (particularly histone-3), and, consequently, to Atg (particularly Atg7) expression and autophagosome elongation and closure. Spermidine activity on EP300 is similar to that exerted by low cytoplasmatic levels of Ac-CoA due to scarce nutrient availability, a situation that also activates AMPK. Ac-CoA, acetyl-coenzyme A; ROS, reactive oxygen species; RNS, reactive nitrogen species; superoxide anion; H2O2; hydrogen peroxide; OH., hydroxyl radical; PM2.5, particulate matter 2.5; IFN-γ, interferon-γ; TNF-α, tumor necrosis factor-α; IL-6, interleukin-6;, IL-1β, interleukin-1β; EGFR, epidermal growth factor receptor; TGF-βR, transforming growth factor β receptor; ULK1/2, UNC-51-like kinases 1/2; ATM ataxia telangiectasia mutated kinase; LKB1, upstream kinase of AMPK; AMPK adenosine monophosphate-activated protein kinase; TSC2, tuberous sclerosis 2; mTORC1, mammalian target of rapamycin type-1 complex; EP300, E1A-binding protein p300; Beclin 1-VPS34 complex, Beclin 1-ATG14L; VPS34, class III phosphatidylinositol 3-kinase; Atg autophagy related proteins; ULK1-complex, Atg13-FIP200-Atg101-Atg14L conjugation system; FIP200, FAK-family interacting protein of 200 kDa; Atg12-UBL system, Atg5-Atg12-Atg10-Atg16-Atg7 pathway; LC3-UBL system, LC3-Atg3-Atg4-Atg7-PE pathway; LC3, microtubule-associated protein light chain 3; PE, phosphatidylethanolamine; HAT, histone acetyltrasferase.
